sulfolipid biosynthesis (BRENDA pathway; reactions matched in BKMS-react)

1. UDP-alpha-D-sulfoquinovopyranose + H2O = UDP-alpha-D-glucose + sulfite
   enzyme: UDP-sulfoquinovose synthase (EC 3.13.1.1) [Arabidopsis thaliana SQD1]
   note: Requires NAD+, multi-step reaction; natural substrates, multi-step reaction
   ids: KEGG R05775; MetaCyc RXN-1223; BRENDA BR36952
Gene names in square brackets are Swiss-Prot proteins with that EC number.